IL20RA (interleukin 20 receptor, alpha)
Signalling relations curated in SPIKE. Organism: Homo sapiens.

- Member of: Cytokine receptors (family)